2,4-Dichloroaniline: biotransformation pathway (enviPath, EAWAG-BBD)

2,4-Dichloroaniline is a colorless crystalline solid with a characteristic odor. 2,4-Dichloroaniline is used primarily as a dye intermediate, but may also be a found as a biodegradative intermediate of contact type herbicides such as cyclanilide. Humans exposed to 2,4-Dichloroaniline for relatively short periods of time are subject to slight skin and eye irritation, blue skin, blue lips or finger nails, dizziness, nausea, shortness of breath, confusion, convulsions. Unconsciousness, or abdominal pain. However, humans subjected to prolonged exposure are prone to the formation of methaemoglobin in their blood supply, which effectively reduces the oxygen carrying capacity of the bloodstream and could rapidly result in death. The substance is particularly toxic to aquatic organisms, which is due to the impediment of the 2,4-Dichloroaniline on the oxygen carrying capacity of the blood supply, thus effectively suffocating the aquatic organism. 2,4-Dichloroaniline present in soil biodegrades relatively slowly. However, 2,4-Dichloroaniline (2,4-DCA) does not sorb onto soil particles very well and as a result may leach into the groundwater. The first step of the biodegradation of 2,4-DCA is the dechlorination of 2,4-DCA with a reductive dehalogenase that remove chlorine from the ortho position to form a monochlorinated aniline that can be readily degraded ([http://www.ncbi.nlm.nih.gov/pubmed/2604394|Struijs & Rogers, 1989]). The second step is an oxidative deamination of chloroaniline to chlorocatechol via a modified ortho-cleavage pathway ([http://www.ncbi.nlm.nih.gov/pubmed/4051488|Zeyer et al., 1985]). With chlorinated anilines, a meta cleavage pathway forms dead end products or suicide (highly reactive) products. The dead end products are a result of the narrow substrate specificity of the catabolic enzymes of benzoate, phenol or aniline degrading microbes that are ineffective at degrading chlorinated analogs.